Organism: Ruthia magnifica subsp. Calyptogena magnifica

Member: Cysteine desulfurase IscS, gene iscS (Rmag_0577), UniProt A1AWM1, EC 2.8.1.7
  (sulfur carrier)-H + L-cysteine = (sulfur carrier)-SH + L-alanine [RHEA:43892]
  Cofactors: pyridoxal 5'-phosphate
  Location: Cytoplasm
  Evidence for the pathway: by sequence model

Pathway: iron-sulfur cluster biosynthesis (cofactor biosynthesis) in Ruthia magnifica subsp. Calyptogena magnifica.
